# FOXA2 (forkhead box A2)

Organism: Homo sapiens
Source: HTRIdb
Content: experimentally verified transcription factor binding to human genes, grouped by technique and paper

Chromatin Immunoprecipitation, PMID 19074951 (1):
- CEBPA (CCAAT enhancer binding protein alpha)

Chromatin Immunoprecipitation, PMID 21466784 (1):
PI3
